# twisted gastrulation protein 1
KEGG ortholog K25743
Symbol: TWSG1

[Functional classification]
  KEGG Orthology (KO) > Not Included in Pathway or Brite > Unclassified: signaling and cellular processes > Signaling proteins

[Genes in model organisms]
  Homo sapiens (human): TWSG1
  Mus musculus (house mouse): Twsg1
  Drosophila melanogaster (fruit fly): 3L:complement(4282956..>4283478) srw, cv, tsg
  Rattus norvegicus (rat): Twsg1
  Danio rerio (zebrafish): twsg1a

[Cross-references]
  GO: 0050431 0036122

[References]
  Scott IC et al. Homologues of Twisted gastrulation are extracellular cofactors in antagonism of BMP signalling. Nature 410:475-8 (2001) doi:10.1038/35068572
  Shimmi O et al. The crossveinless gene encodes a new member of the Twisted gastrulation family of BMP-binding proteins which, with Short gastrulation, promotes BMP signaling in the crossveins of the Drosophila wing. Dev Biol 282:70-83 (2005) doi:10.1016/j.ydbio.2005.02.029
  Mason ED et al. Dorsal midline fate in Drosophila embryos requires twisted gastrulation, a gene encoding a secreted protein related to human connective tissue growth factor. Genes Dev 8:1489-501 (1994) PMID:7958834
